Subunit: RGP1
Organism: Homo sapiens

Complexes listed under this subunit:
guanyl-nucleotide exchange factor complex: RIC1, RGP1 [Compleat, ComplexPortal, hu.MAP3; PMID 14755292, 10990452, 23091056]